Pathway figure: Antioxidant and anti-aging mechanisms of MBPs
Paper: Bioactive Peptides from Edible Mushrooms—The Preparation, Mechanisms, Structure—Activity Relationships and Prospects. Haiyan Li, et al. Foods. 2023 Aug;12(15). PMC10417677, F2
Automatic matches of the figure's words to Homo sapiens gene names (unchecked): MAPK1, MAPK3, MAPK11, MAPK12, MAPK13, MAPK14, MAPK8, MAPK9, MAPK10, BAX, CAT, CRAT, GLYAT, SOD1, SOD2, SOD3, BCL2, GABPA, NFE2L2, NKRF

Caption: Antioxidant and anti-aging mechanisms of MBPs. MBPs may exert antioxidant and anti-aging effects by regulating Keap1-Nrf2-ARE through the PI3K/AKT and MAPK pathways. CAT: catalase, SOD: superoxide dismutase, T-AOC: total antioxidant capacity, MDA: malondialdehyde, GSH: glutathione, Bax: BCL2-Associated X, Bcl-2: B-cell lymphoma-2. Excess ROS by generating superoxide anions via Bax and Bcl-2 in cellular mitochondria. MBPs regulate ROS content by providing protons, electrons and chelating metal ions. MBPs regulate the Keap1-Nrf2-ARE signalling pathway through the PI3K/AKT and MAPK pathways. Red arrows indicate that MBPs regulate ROS content by providing protons, electrons, and chelating metal ions. The grey arrows indicate that excess ROS are harmful by generating superoxide anions. Green arrows indicate that MBPs and ROS react via different pathways within the cell
